MNXR159359: 2-lysophosphatidylethanolamine O-acyl transferase (22:6(4Z,7Z,10Z,13Z,16Z,19Z)/18:0)

Reaction: 1-22:6(4Z,7Z,10Z,13Z,16Z,19Z)-2-lysophosphatidylethanolamine + octadecanoyl-CoA = Phosphatidylethanolamine(22:6(4Z,7Z,10Z,13Z,16Z,19Z)/18:0) + CoA
Not balanced or not checked.
Compounds:
- 1-22:6(4Z,7Z,10Z,13Z,16Z,19Z)-2-lysophosphatidylethanolamine (MNXM1091658; biggM:1agpe226)
- octadecanoyl-CoA (MNXM1104352; chebi:57394), C39H66N7O17P3S, charge -4, SMILES CCCCCCCCCCCCCCCCCC(=O)SCCNC(=O)CCNC(=O)[C@H](O)C(C)(C)COP(=O)([O-])OP(=O)([O-])OC[C@H]1O[C@@H](N2C=NC3=C2N=CN=C3N)[C@H](O)[C@@H]1OP(=O)([O-])[O-]
- Phosphatidylethanolamine(22:6(4Z,7Z,10Z,13Z,16Z,19Z)/18:0) (MNXM1093914; biggM:pe226n3180)
- CoA (MNXM727276; chebi:57287), C21H32N7O16P3S, charge -4, SMILES CC(C)(COP(=O)([O-])OP(=O)([O-])OC[C@H]1O[C@@H](N2C=NC3=C2N=CN=C3N)[C@H](O)[C@@H]1OP(=O)([O-])[O-])[C@@H](O)C(=O)NCCC(=O)NCCS

The same reaction in each source database:
- BiGG LPEAT_DHA_STC_sn2_c (2-lysophosphatidylethanolamine O-acyl transferase (22:6(4Z,7Z,10Z,13Z,16Z,19Z)/18:0)): Coenzyme A + Phosphatidylethanolamine(22:6(4Z,7Z,10Z,13Z,16Z,19Z)/18:0) = Octadecanoyl-coa + 1-22:6(4Z,7Z,10Z,13Z,16Z,19Z)-2-lysophosphatidylethanolamine
